Organism: Homo sapiens
Assembly: Heterooctamer

Components:
- double-stranded DNA (CHEBI:4705), 1 copy
- H2AC4 (Histone H2A type 1-B/E, UniProt P04908), 2 copies
- H2BC11 (Histone H2B type 1-J, UniProt P06899), 2 copies
- H4C1 (Histone H4, UniProt P62805), 2 copies
- H3C15 (Histone H3.2, UniProt Q71DI3), 2 copies

PDB structures: 5b0y
Evidence: physical interaction evidence used in manual assertion (ECO:0000353); wwpdb:5b0y
References: PMID 26694698

Complex: Nucleosome, variant H3.2-H2A.2-H2B.1
Complex Portal accession: CPX-5668

Nucleosomes wrap and compact DNA into chromatin, limiting DNA accessibility to the cellular machineries which require DNA as a template. Histones thereby play a central role in transcription regulation, DNA repair, DNA replication and chromosomal stability.

Properties: 1.65 tight superhelical turns of 147 base pairs of DNA are wrapped around a histone octamer to form the nucleosome core. The H3-H4 heterodimers pair to form a tetramer through interactions of a four-helix bundle (alpha2 and alpha3 of H3 from each dimer). The association of this (H3-H4)2 tetramer with DNA is the first step in nucleosome assembly. Each H2A-H2B heterodimer binds to the (H3-H4)2 tetramer via another, homologous, four-helix bundle (alpha2 and alpha3 from both H2B and H4), joining the H2B and H4 histone folds

Gene Ontology: chromatin organization (GO:0006325); nucleosome (GO:0000786)